Coenzyme A transport enabled by slc25a17 (D.rerio)
Organism: Danio rerio
Type: Gene Ontology causal activity model

Activities:
1. activity of slc25a17 [mutant phenotype: PMID 31187491]
   is causally upstream of or within swim bladder development [mutant phenotype: PMID 31187491]

2. coenzyme A transmembrane transporter activity, enabled by slc25a17 [direct assay: PMID 31187491]

3. coenzyme A transmembrane transporter activity, enabled by slc25a17l [direct assay: PMID 31187491]

4. AMP transmembrane transporter activity, enabled by slc25a17 [direct assay: PMID 31187491]

5. AMP transmembrane transporter activity, enabled by slc25a17l [direct assay: PMID 31187491]

Gene products: slc25a17, slc25a17l